Regulon: AfrR regulon
Organism: Jannaschia sp. CCS1
Source: RegPrecise 3
Regulator type: Transcription factor
Regulation mode: repressor
Size: 12 genes in 2 operons
Method: comparative genomics reconstruction; positions are relative to the first gene's start codon
Biological process: 1,5-Anhydro-d-Fructose utilization
Regulator family: LacI
Regulator locus tag: Jann_3927
Regulog: AfrR - Rhodobacterales

Regulated operons:
- afr-Jann_3939-Jann_3938-Jann_3937. Sites: ATTGTGGAACGTTCCAATTA at -58 (score 5.5); AAATCGGAACGTTCCAATTT at -33 (score 5.8). Genes: afr (Jann_3940): 1,5-anhydro-D-fructose reductase EC=1.1.1.292; Jann_3939: coenzyme A transferase; Jann_3938: enoyl-CoA hydratase; Jann_3937: Betaine-aldehyde dehydrogenase EC=1.2.1.-.
- Jann_3931-Jann_3930-sdh-Jann_3928-afrR-Jann_3926-Jann_3925-Jann_3924. Site: GAATTGGAACGTTCCAGAAG at -35 (score 5.4). Genes: Jann_3931: FAD dependent oxidoreductase; Jann_3930: short-chain dehydrogenase/reductase SDR; sdh (Jann_3929): L-sorbose 1-dehydrogenase EC=1.1.99.32; Jann_3928: hypothetical protein; afrR (Jann_3927): Transcriptional regulator for 1,5-Anhydro-d-Fructose utilization, LacI family; Jann_3926: Hydroxypyruvate reductase; Jann_3925: Stress responsive alpha-beta; Jann_3924: hypothetical protein.
